nylestriol
Rattus norvegicus, Comparative Toxicogenomics Database, MeSH C010722

Nylestriol affects the expression of mRNA:
- Il6 (PMID 15256120)
